Curated chemical-gene interactions, Comparative Toxicogenomics Database
Organism: Rattus norvegicus

Interactions in context:
- the compound inhibits the reaction [Lipopolysaccharides results in increased expression of CTH mRNA] (PMID 16491094)
- the compound inhibits the reaction [Lipopolysaccharides results in increased expression of IL1B protein] (PMID 16491094)
- the compound inhibits the reaction [Lipopolysaccharides results in increased activity of MPO protein] (PMID 16491094)
- the compound inhibits the reaction [Lipopolysaccharides results in increased expression of NOS2 mRNA] (PMID 8528547)
- the compound inhibits the reaction [Lipopolysaccharides results in increased expression of NOS2 protein] (PMID 16491094)
- the compound inhibits the reaction [Lipopolysaccharides results in increased activity of RELA protein] (PMID 16491094)
- the compound inhibits the reaction [Lipopolysaccharides results in increased expression of TNF protein] (PMID 16491094)

Compound: nitroflurbiprofen (MeSH C095631)
